Events in order:
1. Molecular initiating event: Antagonism, Estrogen receptor [molecular level]
2. Key event: Inhibition, NMDARs [molecular level]
3. Key event: inhibition, EKR1/2 signaling pathway [cellular level]
4. Key event: Aberrant, synaptic formation and plasticity [organ level]
5. Key event: Decrease of neuronal network function [organ level]
6. Adverse outcome: autism-like behavior [individual level]

Causal links:
- Antagonism, Estrogen receptor -> inhibition, EKR1/2 signaling pathway (adjacent, evidence high)
- Inhibition, NMDARs -> Aberrant, synaptic formation and plasticity (adjacent, evidence moderate)
- inhibition, EKR1/2 signaling pathway -> Aberrant, synaptic formation and plasticity (adjacent, evidence moderate)
- Aberrant, synaptic formation and plasticity -> Decrease of neuronal network function (adjacent, evidence moderate)
- Decrease of neuronal network function -> autism-like behavior (adjacent, evidence low)

Prototypical stressors: Bisphenol A (CAS 80-05-7)

Taxa (evidence): Homo sapiens (moderate)
Life stages: During brain development (moderate)
Sex: Mixed (moderate)

Name: Estrogen antagonism leading to increased risk of autism-like behavior
Adverse outcome pathway 522, AOP-Wiki

Abstract:
Autism spectrum disorder (ASD), also known as autism, is a common, highly hereditary and heterogeneous neurodevelopmental disorder. The prevalence of ASD is high globally and rising from 758 per 100,000 in 2010 to 1,000 in 2022[1, 2]. Emerging evidence suggests that environmental factors contribute to the occurrence and development of ASD and that approximately 41% of the etiology of ASD are related to environmental factors directly or indirectly, for example, by the interaction with genetic factors[3-5]. Epidemiologic studies have found association between exposure to environmental endocrine disruptors (EDCs) and ASD[6-9]
On AOP-Wiki, there have been 14 reported AOPs linked to neurodevelopmental toxicity. These encompass a range of adverse outcomes, including learning and memory impairment (5 AOPs), cognitive dysfunction (4 AOPs), neural tube defects (3 AOPs), hearing loss (1 AOP), and periventricular heterotopia (1 AOP). Intriguingly, no AOPs directly related to ASD have been identified yet.
We chose two widespread plastic-derived EDCs, diethylhexyl phthalate (DEHP) and bisphenol A (BPA), as stressors. Using public datasets and network-based approach, we constructed a chemical-gene-phenotype-disease network (CGPDN) and developed a preliminary AOP of GDM using literature mining. In this AOP, estrogen antagonism was identified as the MIE, and four KEs, including decreased NMDAR expression (KE1), ERK1/2 signaling pathway inhibition (KE2), aberrant synaptic formation and plasticity (KE3), and decreased neuronal network function system (KE4), were selected to connect estrogen antagonism and ASD (AO).
The weight of evidence (WoE) of overall AOP was assessed based on the biological plausibility, empirical support, and evidence supporting essentiality of the KEs and KERs according to the OECD handbook of AOP. As a result, both the biological plausibility and evidence supporting essentiality were rated as “High”, empirical support was rated as “Moderate”, indicating “Moderate” confidence in this AOP. But we have no quantitative understanding of relationships between two key events, so, in the future, we can conduct some experiments about it.

Essentiality of the key events:
KE essentiality assessment of the AOP that Estrogen antagonism leading to increased risk of autism-like behavior
MIE: Antagonism, estrogen Supporting Data: Estrogen can bind to estrogen receptors and activate the ERK signaling pathway, leading to an increase in the density of synapses and dendritic spines, inducing LTP, and promoting synaptic plasticity[17, 19, 38]. Antagonizing the estrogen effect can inhibit the ERK signaling pathway[10]，also inhibit the increase in dendritic spines, the synaptic density and the induction of LTP[17, 19]. The prevalence of ASD is much higher in males than females, and multiple clinical and preclinical researches suggest that estrogen plays a role in inhibiting the development of ASD and protecting neuroprotection[39]. Potentially Inconsistent Data: N/A Evidence Rank: High Reference: Yang, Y.[17], Xu, X.[38], Wang, C.[10], Chen, X.[19], Crider, A.[39] KE1: Decreasing, NMDAR expression Supporting Data: Pharmacological enhancement or inhibition of NMDAR function can improve symptoms of ASD in humans. The activation of NMDAR is crucial for inducing synaptic plasticity[15]. Activation of NMDAR can rapidly improve synaptic plasticity inhibition caused by NGL-2 deficiency, as well as autism-like behaviors such as social interaction deficits and repetitive behaviors[40]. NMDAR activation can also improve social behavior impairments caused by CTTNBP2 deficiency[41]. Pharmacological enhancement of NMDAR function can improve symptoms of ASD in humans[42]. Potentially Inconsistent Data: N/A Evidence Rank: High References: Citri, A.[15], Um, S. M.[40], Shih, P. Y.[41], Lee, E. J[42].

Weight of evidence:
KER biological plausibility assessment of AOP that Estrogen antagonism leading to increased risk of autism-like behavior
KER | Description | Reference | Evidence Rank
Antagonism, estrogen→Inhibition, ERK1/2 signaling pathway | BPA can inhibit the ERK signaling pathway by acting anti-estrogen effect[10]. The activation of the ERK pathway by estrogen binding to estrogen receptors plays an important role in neuroprotection[11-13]. | Wang, C.[10] Zhao, L.[11] Yang, L. C.[12] Lu, Y.[13] | High
Decreased, NMDAR expression→Aberrant, synaptic formation and plasticity | NMDAR plays a critical role in forming the plasticity of the hippocampus, mice with NMDAR defects exhibit inhibited long-term potentiation of synapses[14, 15]. Compared to normal mice, mice with mutations in GluN2B (a subunit that consists NMDAR) show impaired plasticity in the hippocampus[16]. | Tsien, J. Z.[14] Citri, A.[15] Brigman, J. L.[16] | Moderate
Inhibition, ERK1/2 signaling pathway→Aberrant, synaptic formation and plasticity | Inhibiting the ERK pathway can inhibit the increase in dendritic spine and synaptic density caused by estrogen[17, 18]. Inhibiting the ERK pathway can inhibit the induction of LTP in hippocampal neurons by estrogen[19]. | Hojo, Y.[18] Yang, Y.[17] Chen, X.[19] | Moderate
Aberrant, synaptic formation and plasticity→Decrease of neuronal network function | Proper synaptic structure and formation of neuronal connections are necessary for normal brain development. Disruption of synaptic formation and plasticity in the hippocampus during development leads to structural and functional abnormalities in the hippocampus[20, 21]. | Harris, K. M.[21] Leuner, B.[20] | Moderate
Decrease of neuronal network function→autism-like behavior | In ASD rat model, changes in hippocampal synaptic function-related proteins were found in life early phase[22]. Autopsy findings in individuals with ASD reveal reduced dendritic branching and neuron size in the hippocampus[23]. The hippocampus is involved in memory, spatial reasoning, and social interaction. structural and functional abnormalities in the hippocampus may lead to ASD through impairments in memory, spatial reasoning, and social interaction[24]. | Codagnone, M. G.[22] Raymond, G. V.[23] Banker, S. M.[24] | Low
KER empirical support assessment of AOP that Estrogen antagonism leading to increased risk of autism-like behavior
Stressor | Administration Dose | Study Type | Administration Time | Test Time | MIE | KE1 | KE2 | KE3 | KE4 | AO | Reference
DEHP | 100uM | in vitro (N2a Cell) | 24h | immediatelya | | | | √ | | | Qiu, F.[25]
DEHP | 300mg/kg·BW/d | in vivo（rat） | GD0-PND21 | PND21 | | | | √ | | | Dong, J.[26]
DEHP | 100 kg·BW/d | in vivo（rat） | GD0-PND35 | PND35 | | | | | √ | √ | Li, Y.[27]
DEHP | 10 kg·BW/d | in vivo（rat） | GD14-GD21 | GD21 | | √ | | | | | Sun, G. C.[28]
DEHP | 50mg/kg·BW/d | in vivo（mice） | GD3-GD17 | PND63 | | | | √ | | √ | Zhang, X.[29]
DEHP | 50mg/kg·BW/d | in vivo（mice） | GD7-PND21 | PND42 | | √ | | | | | Dai, Y.[30]
DEHP | 500mg/kg·BW/d | in vivo（mice） | GD11-PND0 | PND16 months | | | | | √ | | Barakat, R.[31]
BPA | 0.05 mg/kg·BW/d | in vivo（rat） | GD9-PND0 | PND21 | | | √ | | | | Wang, C.[10]
BPA | 0.5 mg/kg·BW/d | in vivo（rat） | GD9-PND0 | PND21 | | | √ | | √ | | Wang, C.[10]
BPA | 0.03 mg/kg·BW/d | in vivo（rat） | GD15-PND7 | PND70 | | | | √ | | | Kawato, S.[32]
BPA | 50 mg/kg·BW/d | in vivo（rat） | GD1-PND3 | PND21 | | | | | | √ | Singha, S. P.[33]
BPA | 50 mg/kg·BW/d | in vivo（rat） | Gavage (42 Days) | immediatelya | | | √ | | √ | | El Morsy, E. M.[34]
BPA | 1 mg/kg·BW/d | in vivo（rat） | Gavage (28 Days) | immediatelya | | | | √ | | | Hu, F.[35]
BPA | 4 mg/kg·BW/d | in vivo（mice） | GD7—PND14 | PND14 | | | | √ | | | Xu, X.[36]
BPA | 0.05 mg/kg·BW/d | in vivo（mice） | Oral (2 months) | immediatelya | | | | | | √ | Hyun, S. A.[37]
a. “immediately” means that after “Administration Time”, researchers test the results immediately.

Known modulating factors:
Modulating Factor (MF) | Influence or Outcome | KER(s) involved
| |

Quantitative considerations:
None

References:
[1] BAXTER A J, BRUGHA T S, ERSKINE H E, et al. The epidemiology and global burden of autism spectrum disorders [J]. Psychological medicine, 2015, 45(3): 601-13.
[2] ZEIDAN J, FOMBONNE E, SCORAH J, et al. Global prevalence of autism: A systematic review update [J]. Autism Res, 2022, 15(5): 778-90.
[3] GAUGLER T, KLEI L, SANDERS SJ, et al. Most genetic risk for autism resides with common variation [J]. Nat Genet, 2014, 46(8): 881-5.
[4] LORD C, BRUGHA T S, CHARMAN T, et al. Autism spectrum disorder [J]. Nat Rev Dis Primers, 2020, 6(1): 5.
[5] SAUER A K, STANTON J E, HANS S, et al. Autism Spectrum Disorders: Etiology and Pathology [M]//GRABRUCKER A M. Autism Spectrum Disorders. Brisbane (AU). 2021.
[6] MARí-BAUSET S, DONAT-VARGAS C, LLóPIS-GONZáLEZ A, et al. Endocrine Disruptors and Autism Spectrum Disorder in Pregnancy: A Review and Evaluation of the Quality of the Epidemiological Evidence [J]. Children (Basel, Switzerland), 2018, 5(12).
[7] KARDAS F, BAYRAM A K, DEMIRCI E, et al. Increased Serum Phthalates (MEHP, DEHP) and Bisphenol A Concentrations in Children With Autism Spectrum Disorder: The Role of Endocrine Disruptors in Autism Etiopathogenesis [J]. Journal of child neurology, 2016, 31(5): 629-35.
[8] KONDOLOT M, OZMERT E N, ASCı A, et al. Plasma phthalate and bisphenol a levels and oxidant-antioxidant status in autistic children [J]. Environ Toxicol Pharmacol, 2016, 43: 149-58.
[9] DAY D B, COLLETT B R, BARRETT E S, et al. Phthalate mixtures in pregnancy, autistic traits, and adverse childhood behavioral outcomes [J]. Environ Int, 2021, 147: 106330.
[10] WANG C, LI Z, HAN H, et al. Impairment of object recognition memory by maternal bisphenol A exposure is associated with inhibition of Akt and ERK/CREB/BDNF pathway in the male offspring hippocampus [J]. Toxicology, 2016, 341-343: 56-64.
[11] ZHAO L, BRINTON R D. Estrogen receptor alpha and beta differentially regulate intracellular Ca(2+) dynamics leading to ERK phosphorylation and estrogen neuroprotection in hippocampal neurons [J]. Brain Res, 2007, 1172: 48-59.
[12] YANG L C, ZHANG Q G, ZHOU C F, et al. Extranuclear estrogen receptors mediate the neuroprotective effects of estrogen in the rat hippocampus [J]. PLoS One, 2010, 5(5): e9851.
[13] LU Y, SAREDDY G R, WANG J, et al. Neuron-Derived Estrogen Regulates Synaptic Plasticity and Memory [J]. J Neurosci, 2019, 39(15): 2792-809.
[14] TSIEN J Z, HUERTA P T, TONEGAWA S. The essential role of hippocampal CA1 NMDA receptor-dependent synaptic plasticity in spatial memory [J]. Cell, 1996, 87(7): 1327-38.
[15] CITRI A, MALENKA R C. Synaptic plasticity: multiple forms, functions, and mechanisms [J]. Neuropsychopharmacology, 2008, 33(1): 18-41.
[16] BRIGMAN J. L, WRIGHT T, TALANI G, et al. Loss of GluN2B-containing NMDA receptors in CA1 hippocampus and cortex impairs long-term depression, reduces dendritic spine density, and disrupts learning [J]. J Neurosci, 2010, 30(13): 4590-600.
[17] YANG Y, FANG Z, DAI Y, et al. Bisphenol-A antagonizes the rapidly modulating effect of DHT on spinogenesis and long-term potentiation of hippocampal neurons [J]. Chemosphere, 2018, 195: 567-75.
[18] HOJO Y, MUNETOMO A, MUKAI H, et al. Estradiol rapidly modulates spinogenesis in hippocampal dentate gyrus: Involvement of kinase networks [J]. Hormones and behavior, 2015, 74: 149-56.
[19] CHEN X, WANG Y, XU F, et al. The Rapid Effect of Bisphenol-A on Long-Term Potentiation in Hippocampus Involves Estrogen Receptors and ERK Activation [J]. Neural Plast, 2017, 2017: 5196958.
[20] LEUNER B, GOULD E. Structural plasticity and hippocampal function [J]. Annu Rev Psychol, 2010, 61: 111-40, C1-3.
[21] HARRIS K M. Structural LTP: from synaptogenesis to regulated synapse enlargement and clustering [J]. Curr Opin Neurobiol, 2020, 63: 189-97.
[22] CODAGNONE M G, PODESTA M F, UCCELLI N A, et al. Differential Local Connectivity and Neuroinflammation Profiles in the Medial Prefrontal Cortex and Hippocampus in the Valproic Acid Rat Model of Autism [J]. Dev Neurosci, 2015, 37(3): 215-31.
[23] RAYMOND G V, BAUMAN M L, KEMPER T L. Hippocampus in autism: a Golgi analysis [J]. Acta Neuropathol, 1996, 91(1): 117-9.
[24] BANKER S M, GU X, SCHILLER D, et al. Hippocampal contributions to social and cognitive deficits in autism spectrum disorder [J]. Trends Neurosci, 2021, 44(10): 793-807.
[25] QIU F, ZHOU Y, DENG Y, et al. Knockdown of TNFAIP1 prevents di-(2-ethylhexyl) phthalate-induced neurotoxicity by activating CREB pathway [J]. Chemosphere, 2020, 241: 125114.
[26] DONG J, FU H, FU Y, et al. Maternal Exposure to Di-(2-ethylhexyl) Phthalate Impairs Hippocampal Synaptic Plasticity in Male Offspring: Involvement of Damage to Dendritic Spine Development [J]. ACS Chem Neurosci, 2021, 12(2): 311-22.
[27] LI Y, ZHAO Y, LU Y, et al. Autism spectrum disorder-like behavior induced in rat offspring by perinatal exposure to di-(2-ethylhexyl) phthalate [J]. Environmental science and pollution research international, 2022, 29(34): 52083-97.
[28] SUN G C, LEE Y J, LEE Y C, et al. Exercise prevents the impairment of learning and memory in prenatally phthalate-exposed male rats by improving the expression of plasticity-related proteins [J]. Behav Brain Res, 2021, 413: 113444.
[29] ZHANG X, HUANG J, ZHENG G, et al. Prenatal exposure to di (2-ethylhexyl) phthalate causes autism-like behavior through inducing Nischarin expression in the mouse offspring [J]. Biochemical and biophysical research communications, 2021, 585: 29-35.
[30] DAI Y, YANG Y, XU X, et al. Effects of uterine and lactational exposure to di-(2-ethylhexyl) phthalate on spatial memory and NMDA receptor of hippocampus in mice [J]. Hormones and behavior, 2015, 71: 41-8.
[31] BARAKAT R, LIN P C, PARK C J, et al. Prenatal Exposure to DEHP Induces Neuronal Degeneration and Neurobehavioral Abnormalities in Adult Male Mice [J]. Toxicol Sci, 2018, 164(2): 439-52.
[32] KAWATO S, OGIUE-IKEDA M, SOMA M, et al. Perinatal Exposure of Bisphenol A Differently Affects Dendritic Spines of Male and Female Grown-Up Adult Hippocampal Neurons [J]. Frontiers in neuroscience, 2021, 15: 712261.
[33] SINGHA S. P, MEMON S, BANO U, et al. Evaluation of p21 expression and related autism-like behavior in Bisphenol-A exposed offspring of Wistar albino rats [J]. Birth Defects Res, 2022, 114(11): 536-50.
[34] EL MORSY E M, AHMED M. Protective effects of lycopene on hippocampal neurotoxicity and memory impairment induced by bisphenol A in rats [J]. Human & experimental toxicology, 2020, 39(8): 1066-78.
[35] HU F, LI T, GONG H, et al. Bisphenol A Impairs Synaptic Plasticity by Both Pre- and Postsynaptic Mechanisms [J]. Adv Sci (Weinh), 2017, 4(8): 1600493.
[36] XU X, XIE L, HONG X, et al. Perinatal exposure to bisphenol-A inhibits synaptogenesis and affects the synaptic morphological development in offspring male mice [J]. Chemosphere, 2013, 91(8): 1073-81.
[37] HYUN S A, KO M Y, JANG S, et al. Bisphenol-A impairs synaptic formation and function by RGS4-mediated regulation of BDNF signaling in the cerebral cortex [J]. Disease models & mechanisms, 2022, 15(7).
[38] XU X, LU Y, ZHANG G, et al. Bisphenol A promotes dendritic morphogenesis of hippocampal neurons through estrogen receptor-mediated ERK1/2 signal pathway [J]. Chemosphere, 2014, 96: 129-37.
[39] CRIDER A, PILLAI A. Estrogen Signaling as a Therapeutic Target in Neurodevelopmental Disorders [J]. J Pharmacol Exp Ther, 2017, 360(1): 48-58.
[40] UM S M, HA S, LEE H, et al. NGL-2 Deletion Leads to Autistic-like Behaviors Responsive to NMDAR Modulation [J]. Cell Rep, 2018, 23(13): 3839-51.
[41] SHIH P Y, HSIEH B Y, LIN M H, et al. CTTNBP2 Controls Synaptic Expression of Zinc-Related Autism-Associated Proteins and Regulates Synapse Formation and Autism-like Behaviors [J]. Cell Rep, 2020, 31(9): 107700.
[42] LEE E. J, CHOI S Y, KIM E. NMDA receptor dysfunction in autism spectrum disorders [J]. Curr Opin Pharmacol, 2015, 20: 8-13.